Regulon: RhaS regulon
Species: Yersinia pestis KIM
Database: RegPrecise 3
Biological process: Rhamnose utilization
Effector: Rhamnose
Regulator family: AraC
Regulator locus tag: y0590
Regulog: RhaS - Enterobacteriales
Regulator type: Transcription factor
Regulation mode: activator
Size: 3 genes in 3 operons
Method: comparative genomics reconstruction; positions are relative to the first gene's start codon

Regulated operons:
- rhaB. Site: ACTTTCGTCATTCTGCCA-(15)-TGGCAGTGATGAGAAGGT at -212 (score 10.1). Genes: rhaB (y0587): Rhamnulokinase (EC 2.7.1.5).
- rhaS. Site: ACCTTCTCATCACTGCCA-(15)-TGGCAGAATGACGAAAGT at -265 (score 10.2). Genes: rhaS (y0590): L-rhamnose operon transcriptional activator RhaS, AraC family.
- rhaT. Site: ACCTACTGAATTTTGCCA-(15)-AGGCAGTCAGCCGAAGGT at -149 (score 9.3). Genes: rhaT (y0593): L-rhamnose:proton symporter.
